Pathway: L-tryptophan biosynthesis
Organism: Neisseria meningitidis serogroup A / serotype 4A (strain DSM 15465 / Z2491)

Class: Amino-acid biosynthesis

Sub-pathway: L-tryptophan from chorismate
Step 1 of 5: Anthranilate synthase component 1, gene trpE (NMA1247), UniProt Q9XAZ0, EC 4.1.3.27
  chorismate + L-glutamine = anthranilate + pyruvate + L-glutamate + H(+) [RHEA:21732]
  Cofactors: Mg(2+)
  Regulation: Feedback inhibited by tryptophan.
  Function: Part of a heterotetrameric complex that catalyzes the two-step biosynthesis of anthranilate, an intermediate in the biosynthesis of L-tryptophan. In the first step, the glutamine-binding beta subunit (TrpG) of anthranilate synthase (AS) provides the glutamine amidotransferase activity which generates ammonia as a substrate that, along with chorismate, is used in the second step, catalyzed by the large alpha subunit of AS (TrpE) to produce anthranilate. In the absence of TrpG, TrpE can synthesize anthranilate directly from chorismate and high concentrations of ammonia (By similarity).
Step 2 of 5: Anthranilate phosphoribosyltransferase, gene trpD (NMA1164), UniProt P66994, EC 2.4.2.18
  N-(5-phospho-beta-D-ribosyl)anthranilate + diphosphate = 5-phospho-alpha-D-ribose 1-diphosphate + anthranilate [RHEA:11768]
  Cofactors: Mg(2+)
  Evidence for the pathway: by sequence model
Step 3 of 5: N-(5'-phosphoribosyl)anthranilate isomerase, gene trpF (NMA0890), UniProt Q9JVD1, EC 5.3.1.24
  N-(5-phospho-beta-D-ribosyl)anthranilate = 1-(2-carboxyphenylamino)-1-deoxy-D-ribulose 5-phosphate [RHEA:21540]
  Evidence for the pathway: by sequence model
Step 4 of 5: Indole-3-glycerol phosphate synthase, gene trpC (NMA2212), UniProt Q9JSN4, EC 4.1.1.48
  1-(2-carboxyphenylamino)-1-deoxy-D-ribulose 5-phosphate + H(+) = (1S,2R)-1-C-(indol-3-yl)glycerol 3-phosphate + CO2 + H2O [RHEA:23476]
  Evidence for the pathway: by sequence model
Step 5 of 5: Tryptophan synthase alpha chain, gene trpA (NMA0879), UniProt Q9JVE0, EC 4.2.1.20
  (1S,2R)-1-C-(indol-3-yl)glycerol 3-phosphate + L-serine = D-glyceraldehyde 3-phosphate + L-tryptophan + H2O [RHEA:10532]
  Function: The alpha subunit is responsible for the aldol cleavage of indoleglycerol phosphate to indole and glyceraldehyde 3-phosphate.
  Evidence for the pathway: by sequence model
Step 5 of 5: Tryptophan synthase beta chain, gene trpB (NMA0904), UniProt Q9JVC0, EC 4.2.1.20
  (1S,2R)-1-C-(indol-3-yl)glycerol 3-phosphate + L-serine = D-glyceraldehyde 3-phosphate + L-tryptophan + H2O [RHEA:10532]
  Cofactors: pyridoxal 5'-phosphate
  Evidence for the pathway: by sequence model
